Curated chemical-gene interactions, Comparative Toxicogenomics Database (part 1 of 5)
Organism: Mus musculus

The compound results in increased expression of mRNA:
- Abitram, Acss2, Adam12, Adamts12, Adamts5, Adcy3, Adm, Ado, Adprh, Adra2b, Ankrd1, Apold1, Arl2bp, Asb2, Atp8b2, B3galt1, Basp1, Bcl7c, Bzw2, C1qtnf6, C1qtnf9, Capn5, Ccdc126, Ccl2, Ccnj, Ccnyl1, Cd93, Cdc25a, Cdc42ep2, Cdca4, Cdkn2d, Cdon, Cdx4, Cep72, Cerk, Chic1, Chka, Chsy1, Ckap4, Clcn5, Clec4n, Cmtm4, Cmtr2, Cnn2, Cnot9, Csf2rb, Ctse, Cyb561, Dcbld2, Dhx29, Dpysl3, Dusp2, Dusp5, E2f6, Ear2, Elf3, Elk3, Emcn, Emilin2, Endod1, Entpd6, Exog, Eya4, F2r, Fabp7, Fam167a, Fam220a, Calhm5, Fam72a, Lratd1, Fbln7, Fkbp10, Flvcr1, Frzb, Gfod1, Gimd1, Gltp, Gpsm2, Grb10, H2al3, H2bc21, Hccs, Hebp2, Hic1, Higd1a, Hs2st1, Hs3st6, Icam2, Ier5, Igsf3, Ikzf4, Ints2, Itga6, Jag1, Jcad, Jpt1, Kcnk6, Kirrel1, Klhl42, Lamb1, Lbh, Lbr, Ldlrad3, Leprotl1, Lfng, Lmnb1, Loxl2, Lpcat1, Lrrc14b, Lss, Maged2, Mageh1, Marcksl1, Mark1, Mars2, Mest, Mfge8, Mmgt2, Mob3a, Mrm2, Mrpl19, Eef1akmt1, Nck2, Nfe2, Ngfr, Nhsl2, Nol4l, Npl, Npr3, Nrarp, Nup205, Nutf2, Nutf2-ps1, Nxn, Orc6, Orm2, Ovca2, Pak1, Pard6b, Parvb, Pcdh18, Pcolce2, Pde12, Pde3a, Pde5a, Pdgfc, Pdss1, Phlpp2, Pik3r3, Plagl2 (PMID 32937126)
- Pld4, Plek2, Polh, Polr2d, Polr3g, Ppic, Prag1, Prf1, Prss23, Psph, Ptk6, Cavin1, Pus7l, Pxdn, Pycr2, Pygb, Rab19, Rab38, Rab3d, Rarb, Rasl11a, Rcan3, Rcc1, Rftn2, Rnf144a, Rpp38, S1pr2, Saa1, Saa2, Selenon, Sh3bp4, Slc35e3, Slc45a4, Slc4a1, Snu13, Socs3, Sox9, Sp4, Spats2, St3gal2, St6galnac3, Syce1l, Taf9b, Tagln2, Tceal9, Tcf21, Tfcp2l1, Thbs2, Timm22, Tirap, Sting1, Pacc1, Tmem50b, Pip4p2, Tmem64, Tnfaip8l3, Tnfrsf21, Tspan15, Ttll1, Tuft1, Tulp3, Uprt, Usp46, Vsig10, Vstm4, Wnt4, Get1, Xk, Ypel2, Zbed4, Zc3h12d, Zfp280b, Zfp41, Zfp518b, Zfp618 (PMID 32937126)
- Anxa5, Asah1, Asah2, Atf4, Atf5, Bag3, Bcl2, Casp8, Cd164, Cd63, Cebpb, Ctsb, Ctsc, Ctsz, Dpp7, Ern2, Eva1a, Fas, Fnbp1, Gss, Gsta3, Gsta4, Gstm2, Hspa9, Hspb1, Hspb8, Ier3, Il1rap, Il4i1, Lamp2, Laptm4b, Laptm5, Lyz2, Maff, Mfn1, Mt2, Mt3, Nfe2l2, Npc2, Nradd, Ppp1r15b, S100a11, S100a4, Scarb2, Sgpl1, Slk, Srxn1, Tgfb2, Tnfrsf10b, Tnfrsf12a, Tnfrsf19, Tnfrsf1a, Ucp2 (PMID 23186747)
- Acox2, Akr1b7, Aldh1l2, Angptl6, Bnip3, Ca6, Cd68, Chchd10, Cox6a2, Cth, Ddit3, Entpd2, Ero1a, Gch1, Gsta1, Htra1, Itgb7, Mmp13, Ndrg1, Nt5e, Nupr1, Ppp1r15a, Ptgs2, Rnd1, Snai2, Sqstm1, Trib3, Uts2, Wnt7a (PMID 19304788)
- Atf3, Atp5f1c, Bax, Cox7a2l, Cox7c, Cyb5r1, Dmac2l, Gadd45a, Galm, Gla, Gpi1, Grpel2, Hexa, Hk1, Hk2, Ndufa12, Ndufa3, Ndufab1, Pmaip1, Uqcrq, Vldlr (PMID 17702527)
- Anxa2, Clu, Dnaja2, Ephx1, Fabp4, Fga, Ftl1, Hint1, Hsd17b4, Hsp90ab1, Idh3b, Prdx3, Ptpmt1, Rbp4, Spp1, Timp2, Timp3, Tubb5 (PMID 22016648)
- Cox4i1, Creb1, Crebbp, Crtc2, Crtc3, Hspe1, Nrf1, Ppargc1a (PMID 21536665)
- Gclc, Gclm, Gsta2, Gsto1, Hmox1, Selenoh, Txnrd1 (PMID 17657281)
- Cntf, Fgf2, Gdnf, Il6, Cxcl15, Ntf5 (PMID 34045544)
- Agtr2, Agtrap, Cybb, Nox1, Nox4 (PMID 25446015)
- Acsf2, Alox8, Cryab (PMID 35919817)
- Agtr1a, Mas1, Ncf1 (PMID 29665408)
- Atf6, Hspa5, Xbp1 (PMID 32189544)
- Il1b, Nos2, Tnf (PMID 23593274)
- Mir34a, Mir34b, Mir34c (PMID 21893155)
- Akt1, Park7 (PMID 26806867)
- Camk2a, Casp3 (PMID 22526376)
- Casp12, Casp9 (PMID 25428620)
- Lrrk2, Txn1 (PMID 30207190)
- Myc, Trp53 (PMID 10630619)
- Adora2a (PMID 31820278)
- Fth1 (PMID 18325346)
- Sesn2 (PMID 26031332)
- Slc2a1 (PMID 30686998)
- Snca (PMID 35589691)
- Sod1 (PMID 30099449)

The compound results in decreased expression of mRNA:
- Abcb6, Ago2, Ambra1, Arl6ip5, Atg10, Atg16l1, Atg4b, Atp2b2, Atp5f1d, Atp5po, Bad, Bag5, Bcl2l2, Becn1, Btrc, Camk1d, Camk1g, Camk2a, Camk2g, Camkk1, Casp2, Cyc1, Cycs, Dapk1, Dnaja2, Dnajc17, Dnajc30, Dnajc5, Dnajc6, Dnajc7, Dnm1l, Edem2, Eif2b1, Eif2b2, Eif2b4, Eif2b5, Fbxw7, Fis1, Fkbp1a, Fkbp1b, Fkbp4, Fkbp5, Fkbp8, Gabarapl1, Ggct, Hsp90ab1, Hspa8, Hsph1, Keap1, Letm1, Lgmn, Map1lc3a, Map1lc3b, Mbtps1, Mfn2, Mtor, Ndufa5, Ndufa8, Ndufa9, Ndufb8, Ndufs2, Ndufs3, Ndufs4, Pnck, Ppp1ca, Ppp1r3c, Ppp1r9a, Ppp2r2b, Psma1, Psma7, Psmb1, Psmb2, Psmb5, Psmb6, Psmd3, Psmd7, Psmd8, Psme2, Rab24, Slc1a1, Stim1, Sumo1, Syvn1, Tomm34, Tomm6, Tomm70a, Trim32, Trpc1, Uba1, Ube2d2a, Ube2d3, Ube2e2, Ube2g1, Ube2m, Ube2n, Ube2q1, Ube2q2, Ube2v1, Ube2z, Ube3b, Ube3c, Uchl1, Uqcrc1, Uqcrc2, Usp12, Usp21, Wasf1, Xbp1, Znrf2 (PMID 23186747)
- Cd34, Col16a1, E2f7, Fgf1, Icam1, Lsm6, Nrp1, Ppl, Rbl1, Rrm2, Tnxb, Trip12, Tshz2, Zhx1 (PMID 19304788)
- Aco2, Aldob, Cpt1a, Ehhadh, Galnt2, Gpam, Hadhb, Ndufab1, Ndufaf1, Pdk4, Pfkl, Slc25a20 (PMID 17702527)
- Agtr1a, Dpp4, Ednra, Fth1, Ftl1, Galr1, Grin2c, Mchr1, Oprd1, S1pr3, S1pr5, Tacr1 (PMID 35919817)
- Aadat, Kap, Odc1, Pgam2, Prdx1 (PMID 22016648)
- Atp10d, Ctcflos, Hk1, Lncpint, Rnf133 (PMID 32937126)
- Cat, Gpx1, Sod1, Sod2 (PMID 17657281)
- Aifm1, Bcl2, Pten (PMID 26806867)
- Bdnf, Ccl2 (PMID 34045544)
- Cbs, Il10 (PMID 25086357)
- Cd200, Shpk (PMID 32606391)
- Ffar1, Ffar2 (PMID 36048341)
- Hras (PMID 10630619)
- Prkn (PMID 30207190)
- Tfam (PMID 32860006)

The compound affects the expression of mRNA:
- Akap1, Anxa3, Bcl2l1, Calb2, Camk2b, Camkk2, Cox6a2, Cox8b, Crmp1, Ctsd, Cyba, Dnajb5, Gclm, Gsk3b, Gsr, Gstm1, Gstm6, Hspb3, Mgst1, Mt1, Nqo1, Prdx6, S100a1, S100a13, S100a6, Traf1, Traf4, Ugt1a6a, Ugt1a6b, Ugt1a7c (PMID 23186747)
- Tbca, Tbcc, Tbcd, Tbce, Ttl, Ttll1, Ttll10, Ttll11, Ttll12, Ttll3, Ttll4, Tuba1a, Tuba1b, Tuba1c, Tuba3a, Tuba4a, Tuba8, Tubb2a, Tubb2b, Tubb3, Tubb4a, Tubb4b, Tubb5, Tubb6, Tubd1, Tubg1, Tubg2, Tubgcp2, Tubgcp3, Tubgcp5 (PMID 21893155)

The compound results in increased expression of protein:
- Bdnf, Ccl2, Cntf, Fgf2, Il1b, Ntf5, Tnf (PMID 34045544)
- Agtr1b, Agtr2, Mas1, Ncf1 (PMID 29665408)
- Agtrap, Cybb, Nox1, Nox4 (PMID 25446015)
- Bax, Sesn2, Sqstm1, Trp53 (PMID 26031332)
- Cox4i1, Hspd1, Hspe1, Phb1 (PMID 21536665)
- Ache, Agt, Crp (PMID 31820278)
- Hspa5, Park7, Snca (PMID 17459145)
- Aif1, Gfap (PMID 33402167)
- Keap1, Nos2 (PMID 34391968)
- Acta2 (PMID 36774383)
- Ddit3 (PMID 25428620)
- Fth1 (PMID 18325346)
- Gja1 (PMID 30769001)
- Il6 (PMID 30686998)
- Map1lc3b (PMID 26847702)
- Mpo (PMID 23593274)
- Nlrp3 (PMID 26086368)
- Pink1 (PMID 20464527)
- Ptgs2 (PMID 25086357)
- Scnn1g (PMID 26207612)
- Trp53 (PMID 35919817)
- Ucp2 (PMID 18082129)

The compound results in decreased expression of protein:
- Chat, Fth1, Gfap, Map2, Pax6, Slc11a2, Slc3a2, Sod1, Tubb3 (PMID 35919817)
- Gpx4, Nfe2l2, Slc40a1, Slc7a11 (PMID 34391968)
- Bcl2l1, Dlg1, Rbfox3 (PMID 33402167)
- Bcl2, Bdnf (PMID 36774383)
- Becn1 (PMID 21216964)
- Bmi1 (PMID 33157086)
- Cbs (PMID 25086357)
- Gdnf (PMID 34045544)
- Glp1r (PMID 36048341)
- Hspa8 (PMID 27133439)
- Th (PMID 17047462)

The compound results in increased secretion of protein:
- Csf1, Cxcl1, Ifng, Il15, Il6, Il7, Vegfa (PMID 28903492)
- Il1b (PMID 23645222)
- Tnf (PMID 16257489)

The compound affects the localization of protein:
- Aifm1 (PMID 21216964)
- Park7 (PMID 19063952)
- Prkn (PMID 22872702)
- Rhoa (PMID 30769001)
- Snca (PMID 20464527)
- Trp53 (PMID 23899557)

The compound results in decreased phosphorylation of protein:
- Akt1, Gsk3b, Pik3r1 (PMID 36048341)
- Creb1 (PMID 36774383)
- Eif2s1 (PMID 25428620)
- Rps6kb1 (PMID 26031332)

The compound results in increased activity of protein:
- Bax, Casp9 (PMID 21216964)
- Mapk8, Mapk9 (PMID 11181820)
- Casp12 (PMID 17459145)
- Casp3 (PMID 17047462)

The compound results in decreased activity of protein:
- Ache, Cat (PMID 31714633)
- Abcb1b (PMID 27996361)
- Sod1 (PMID 32937126)

The compound results in increased expression of:
- Bax, Bcl2, Casp3, Tnf (PMID 25481089)

The compound results in increased cleavage of protein:
- Bid (PMID 21216964)
- Casp1 (PMID 26086368)
- Casp3 (PMID 20594614)
- Parp1 (PMID 19857556)

The compound results in increased phosphorylation of protein:
- H2ax (PMID 23619996)
- Prkaa1 (PMID 28298333)
- Snca (PMID 33157086)
- Stat1 (PMID 34391968)

The compound affects the expression of protein:
- C3 (PMID 38960072)
- Il6 (PMID 34045544)

The compound results in decreased methylation of gene mutant form:
- a (PMID 32937126)

The compound results in decreased expression of mRNA alternative form:
- Cd200 (PMID 32606391)

The compound results in increased expression of mRNA alternative form:
- Pank1 (PMID 35589691)

The compound affects the folding of protein:
- Snca (PMID 38960072)

The compound affects the activity of protein:
- Sod2 (PMID 32937126)

The compound results in increased localization of protein:
- Trp53 (PMID 21893155)

Interactions in context:
- A gene mutant form results in increased susceptibility to the compound (PMID 32937126)
- carbidopa, levodopa drug combination inhibits the reaction [the compound results in increased expression of ACHE protein] (PMID 31820278)
- [Curcumin co-treated with Niacin co-treated with ZM 241385] inhibits the reaction [the compound results in increased expression of ACHE protein] (PMID 31820278)
- Curcumin inhibits the reaction [the compound results in decreased activity of ACHE protein] (PMID 31714633)
- Curcumin inhibits the reaction [the compound results in increased expression of ACHE protein] (PMID 31820278)
- Niacin inhibits the reaction [the compound results in increased expression of ACHE protein] (PMID 31820278)
- ZM 241385 inhibits the reaction [the compound results in increased expression of ACHE protein] (PMID 31820278)
- oleuropein inhibits the reaction [the compound results in increased expression of ACTA2 protein] (PMID 36774383)
- the compound inhibits the reaction [Desoxycorticosterone results in increased expression of ACTA2 protein] (PMID 17596522)
- carbidopa, levodopa drug combination inhibits the reaction [the compound results in increased expression of ADORA2A mRNA] (PMID 31820278)
- [Curcumin co-treated with Niacin co-treated with ZM 241385] inhibits the reaction [the compound results in increased expression of ADORA2A mRNA] (PMID 31820278)
- Curcumin inhibits the reaction [the compound results in increased expression of ADORA2A mRNA] (PMID 31820278)
- Niacin inhibits the reaction [the compound results in increased expression of ADORA2A mRNA] (PMID 31820278)
- ZM 241385 inhibits the reaction [the compound results in increased expression of ADORA2A mRNA] (PMID 31820278)
- [AGT protein co-treated with the compound] results in increased expression of AGTR2 protein (PMID 25446015)
- [AGT protein co-treated with the compound] results in increased expression of CYBB protein (PMID 25446015)
- [AGT protein co-treated with the compound] results in increased expression of NOX1 mRNA (PMID 25446015)
- [AGT protein co-treated with the compound] results in increased expression of NOX1 protein (PMID 25446015)
- [AGT protein co-treated with the compound] results in increased expression of NOX4 mRNA (PMID 25446015)
- [AGT protein co-treated with the compound] results in increased expression of NOX4 protein (PMID 25446015)
- AGT protein promotes the reaction [the compound results in increased expression of AGTR2 mRNA] (PMID 25446015)
- AGT protein promotes the reaction [the compound results in increased expression of AGTRAP mRNA] (PMID 25446015)
- AGT protein promotes the reaction [the compound results in increased expression of AGTRAP protein] (PMID 25446015)
- carbidopa, levodopa drug combination inhibits the reaction [the compound results in increased expression of AGT protein] (PMID 31820278)
- CGP 42112A inhibits the reaction [[AGT protein co-treated with the compound] results in increased expression of CYBB mRNA] (PMID 25446015)
- CGP 42112A inhibits the reaction [[AGT protein co-treated with the compound] results in increased expression of CYBB protein] (PMID 25446015)
- CGP 42112A inhibits the reaction [[AGT protein co-treated with the compound] results in increased expression of NOX1 mRNA] (PMID 25446015)
- CGP 42112A inhibits the reaction [[AGT protein co-treated with the compound] results in increased expression of NOX1 protein] (PMID 25446015)
- CGP 42112A inhibits the reaction [[AGT protein co-treated with the compound] results in increased expression of NOX4 mRNA] (PMID 25446015)
- CGP 42112A inhibits the reaction [[AGT protein co-treated with the compound] results in increased expression of NOX4 protein] (PMID 25446015)
- CGP 42112A inhibits the reaction [AGT protein promotes the reaction [the compound results in increased expression of AGTRAP mRNA]] (PMID 25446015)
- CGP 42112A inhibits the reaction [AGT protein promotes the reaction [the compound results in increased expression of AGTRAP protein]] (PMID 25446015)
- CGP 42112A promotes the reaction [[AGT protein co-treated with the compound] results in increased expression of AGTR2 protein] (PMID 25446015)
- CGP 42112A promotes the reaction [AGT protein promotes the reaction [the compound results in increased expression of AGTR2 mRNA]] (PMID 25446015)
- [Curcumin co-treated with Niacin co-treated with ZM 241385] inhibits the reaction [the compound results in increased expression of AGT protein] (PMID 31820278)
- Curcumin inhibits the reaction [the compound results in increased expression of AGT protein] (PMID 31820278)
- Niacin inhibits the reaction [the compound results in increased expression of AGT protein] (PMID 31820278)
- PD 123319 inhibits the reaction [CGP 42112A inhibits the reaction [[AGT protein co-treated with the compound] results in increased expression of CYBB mRNA]] (PMID 25446015)
- PD 123319 inhibits the reaction [CGP 42112A inhibits the reaction [[AGT protein co-treated with the compound] results in increased expression of CYBB protein]] (PMID 25446015)
- PD 123319 inhibits the reaction [CGP 42112A inhibits the reaction [[AGT protein co-treated with the compound] results in increased expression of NOX1 mRNA]] (PMID 25446015)
- PD 123319 inhibits the reaction [CGP 42112A inhibits the reaction [[AGT protein co-treated with the compound] results in increased expression of NOX1 protein]] (PMID 25446015)
- PD 123319 inhibits the reaction [CGP 42112A inhibits the reaction [[AGT protein co-treated with the compound] results in increased expression of NOX4 mRNA]] (PMID 25446015)
- PD 123319 inhibits the reaction [CGP 42112A inhibits the reaction [AGT protein promotes the reaction [the compound results in increased expression of AGTRAP mRNA]]] (PMID 25446015)
- PD 123319 inhibits the reaction [CGP 42112A inhibits the reaction [AGT protein promotes the reaction [the compound results in increased expression of AGTRAP protein]]] (PMID 25446015)
- PD 123319 inhibits the reaction [CGP 42112A promotes the reaction [[AGT protein co-treated with the compound] results in increased expression of AGTR2 protein]] (PMID 25446015)
- PD 123319 inhibits the reaction [CGP 42112A promotes the reaction [AGT protein promotes the reaction [the compound results in increased expression of AGTR2 mRNA]]] (PMID 25446015)
- ZM 241385 inhibits the reaction [the compound results in increased expression of AGT protein] (PMID 31820278)
- Resveratrol inhibits the reaction [the compound results in increased expression of AIF1 protein] (PMID 34391968)
- CASP2 protein affects the reaction [the compound affects the localization of AIFM1 protein] (PMID 21216964)
- Chlorogenic Acid inhibits the reaction [the compound results in decreased phosphorylation of AKT1 protein] (PMID 36048341)
- oleuropein inhibits the reaction [the compound results in decreased phosphorylation of AKT1 protein] (PMID 36774383)
- the compound inhibits the reaction [[PDGFB protein binds to PDGFB protein] which results in increased phosphorylation of AKT1 protein] (PMID 30857887)
- the compound inhibits the reaction [Oxygen deficiency results in increased expression of APLN mRNA] (PMID 17878221)
- the compound inhibits the reaction [Oxygen deficiency results in increased expression of APLN protein] (PMID 17878221)
- APOE protein affects the susceptibility to the compound (PMID 28728140)
- the compound affects the reaction [IL4 protein results in increased expression of ARG1 mRNA] (PMID 32606391)
- the compound affects the reaction [IL4 protein results in increased expression of ARG1 protein] (PMID 32606391)
- DDIT3 protein affects the reaction [the compound results in increased expression of ATF3 mRNA] (PMID 19304788)
- Metformin inhibits the reaction [the compound results in increased expression of ATF4 mRNA] (PMID 32189544)
- Metformin inhibits the reaction [the compound results in increased expression of ATF6 mRNA] (PMID 32189544)
- CASP2 protein affects the reaction [the compound results in increased activity of BAX protein] (PMID 21216964)
- Minocycline inhibits the reaction [the compound results in increased expression of BAX protein] (PMID 33402167)
- oleuropein inhibits the reaction [the compound results in increased expression of BAX protein] (PMID 36774383)
- pexidartinib inhibits the reaction [the compound results in increased expression of BAX protein] (PMID 33402167)
- pifithrin inhibits the reaction [the compound results in increased expression of BAX protein] (PMID 26031332)
- oleuropein affects the reaction [the compound results in decreased expression of BCL2 protein] (PMID 36774383)
- Minocycline inhibits the reaction [the compound results in decreased expression of BCL2L1 protein] (PMID 33402167)
- pexidartinib inhibits the reaction [the compound results in decreased expression of BCL2L1 protein] (PMID 33402167)
- BDNF protein affects the reaction [PITX3 protein results in decreased susceptibility to the compound] (PMID 18646205)
- oleuropein affects the reaction [the compound results in decreased expression of BDNF protein] (PMID 36774383)
- Acetylcysteine inhibits the reaction [[CASP2 protein affects the susceptibility to the compound] which results in increased expression of BECN1 protein] (PMID 21216964)
- BECN1 protein affects the susceptibility to the compound (PMID 26847702)
- [CASP2 protein affects the susceptibility to the compound] which results in increased expression of BECN1 protein (PMID 21216964)
- [Particulate Matter co-treated with the compound] results in decreased expression of BECN1 protein (PMID 33823232)
- Sirolimus inhibits the reaction [[Particulate Matter co-treated with the compound] results in decreased expression of BECN1 protein] (PMID 33823232)
- CASP2 protein affects the reaction [the compound results in increased cleavage of BID protein] (PMID 21216964)
- (11R,13S,17S)-11-(1,3-benzodioxol-5-yl)-17-hydroxy-13-methyl-17-prop-1-ynyl-1,2,6,7,8,11,12,14,15,16-decahydrocyclopenta(a)phenanthren-3-one affects the reaction [the compound affects the expression of C3 protein] (PMID 38960072)
- Acetylcysteine inhibits the reaction [the compound results in increased cleavage of CASP1 protein] (PMID 26086368)
- CASP1 gene mutant form inhibits the reaction [the compound results in increased phosphorylation of H2AX protein] (PMID 23619996)
- L 709049 inhibits the reaction [the compound results in increased cleavage of CASP1 protein] (PMID 26086368)
- Rifampin inhibits the reaction [the compound results in increased cleavage of CASP1 protein] (PMID 26086368)
- the compound results in increased expression of and results in increased cleavage of CASP1 protein (PMID 28903492)
- 4-phenylbutyric acid inhibits the reaction [the compound results in increased activity of CASP12 protein] (PMID 17459145)
- salubrinal inhibits the reaction [the compound results in increased expression of CASP12 mRNA] (PMID 25428620)
- Acetylcysteine inhibits the reaction [the compound results in increased cleavage of CASP2 protein] (PMID 21216964)
- CASP2 protein affects the reaction [the compound results in increased activity of CASP9 protein] (PMID 21216964)
- CASP2 protein affects the reaction [the compound results in increased cleavage of and results in increased activity of CASP3 protein] (PMID 21216964)
- CASP2 protein affects the susceptibility to the compound (PMID 21216964)
- the compound results in increased cleavage of and results in increased activity of CASP2 protein (PMID 21216964)
- carbidopa, levodopa drug combination inhibits the reaction [the compound results in increased activity of CASP3 protein] (PMID 31820278)
- carnosol inhibits the reaction [the compound results in increased activity of CASP3 protein] (PMID 17047462)
- [Curcumin co-treated with Niacin co-treated with ZM 241385] inhibits the reaction [the compound results in increased activity of CASP3 protein] (PMID 31820278)
- Curcumin inhibits the reaction [the compound results in increased activity of CASP3 protein] (PMID 31820278)
- kaempferol inhibits the reaction [the compound results in increased cleavage of CASP3 protein] (PMID 20594614)
- MAPK10 mutant form inhibits the reaction [the compound results in increased activity of CASP3 protein] (PMID 25496994)
- Minocycline inhibits the reaction [the compound results in increased cleavage of CASP3 protein] (PMID 33402167)
- Niacin inhibits the reaction [the compound results in increased activity of CASP3 protein] (PMID 31820278)
- oleuropein inhibits the reaction [the compound results in increased cleavage of CASP3 protein] (PMID 36774383)
- pexidartinib inhibits the reaction [the compound results in increased cleavage of CASP3 protein] (PMID 33402167)
- [the compound co-treated with Chloroquine] results in increased cleavage of CASP3 protein (PMID 26847702)
- [the compound co-treated with Particulate Matter] results in increased cleavage of CASP3 protein (PMID 33823232)
- [the compound co-treated with Wortmannin] results in increased cleavage of CASP3 protein (PMID 26847702)
- the compound inhibits the reaction [Arsenic Trioxide results in increased expression of CASP3 protein modified form] (PMID 29095437)
- the compound inhibits the reaction [[lipopolysaccharide, E coli O55-B5 co-treated with Galactosamine] results in increased activity of CASP3 protein] (PMID 24830863)
- the compound results in increased cleavage of and results in increased activity of CASP3 protein (PMID 21216964)
- salubrinal inhibits the reaction [the compound results in increased expression of CASP3 mRNA] (PMID 25428620)
- SESN2 protein inhibits the reaction [the compound results in increased cleavage of CASP3 protein] (PMID 26031332)
- Sirolimus inhibits the reaction [[the compound co-treated with Particulate Matter] results in increased cleavage of CASP3 protein] (PMID 33823232)
- SNCAIP protein inhibits the reaction [the compound results in increased activity of CASP3 protein] (PMID 19857556)
- ZM 241385 inhibits the reaction [the compound results in increased activity of CASP3 protein] (PMID 31820278)
- the compound inhibits the reaction [[lipopolysaccharide, E coli O55-B5 co-treated with Galactosamine] results in increased activity of CASP8 protein] (PMID 24830863)
- the compound inhibits the reaction [[lipopolysaccharide, E coli O55-B5 co-treated with Galactosamine] results in increased activity of CASP9 protein] (PMID 24830863)
- Curcumin inhibits the reaction [the compound results in decreased activity of CAT protein] (PMID 31714633)
- oleuropein inhibits the reaction [the compound results in decreased activity of CAT protein] (PMID 36774383)
- Acetylcysteine inhibits the reaction [the compound results in decreased expression of CBS protein] (PMID 25086357)
- CBS protein inhibits the reaction [the compound results in decreased expression of IL10 mRNA] (PMID 25086357)
- CBS protein inhibits the reaction [the compound results in increased abundance of Dinoprostone] (PMID 25086357)
- CBS protein inhibits the reaction [the compound results in increased expression of NOS2 mRNA] (PMID 25086357)
- CBS protein inhibits the reaction [the compound results in increased expression of TNF mRNA] (PMID 25086357)
- NLRP3 gene mutant form inhibits the reaction [the compound results in decreased secretion of CCL11 protein] (PMID 28903492)
- the compound inhibits the reaction [Acetaminophen results in increased expression of CCL2 mRNA] (PMID 30099449)
- [IL4 protein co-treated with the compound] results in increased expression of CD200R1 mRNA (PMID 32606391)
- the compound inhibits the reaction [Desoxycorticosterone results in decreased expression of CDH1 protein] (PMID 17596522)
- CEBPB protein affects the reaction [the compound results in increased expression of GSTA1 mRNA] (PMID 19304788)
- CEBPB protein affects the reaction [the compound results in increased expression of TRIB3 mRNA] (PMID 19304788)
- [the compound co-treated with sodium bisulfite] results in increased expression of CHIL3 mRNA (PMID 25086357)
- CRTC3 protein affects the reaction [the compound results in increased expression of COX4I1 mRNA] (PMID 21536665)
- PPARGC1A protein affects the reaction [the compound results in increased expression of COX4I1 mRNA] (PMID 21536665)
- CP protein affects the susceptibility to the compound (PMID 18804145)
- CP protein inhibits the reaction [the compound results in increased abundance of Acrolein] (PMID 18804145)
- oleuropein inhibits the reaction [the compound results in decreased phosphorylation of CREB1 protein] (PMID 36774383)
- the compound promotes the reaction [CREB1 protein binds to PPARGC1A promoter] (PMID 21536665)
- carbidopa, levodopa drug combination inhibits the reaction [the compound results in increased expression of CRP protein] (PMID 31820278)
- [Curcumin co-treated with Niacin co-treated with ZM 241385] inhibits the reaction [the compound results in increased expression of CRP protein] (PMID 31820278)
- Curcumin inhibits the reaction [the compound results in increased expression of CRP protein] (PMID 31820278)
- Niacin inhibits the reaction [the compound results in increased expression of CRP protein] (PMID 31820278)
- ZM 241385 inhibits the reaction [the compound results in increased expression of CRP protein] (PMID 31820278)
- CRTC3 protein affects the reaction [the compound results in increased expression of HSPE1 mRNA] (PMID 21536665)
- CRTC3 protein affects the reaction [the compound results in increased expression of PPARGC1A mRNA] (PMID 21536665)
- the compound promotes the reaction [CRTC3 protein binds to PPARGC1A promoter] (PMID 21536665)
- the compound inhibits the reaction [Acetaminophen results in increased expression of CST3 protein] (PMID 30099449)
- NLRP3 gene mutant form inhibits the reaction [the compound results in increased secretion of CXCL1 protein] (PMID 28903492)
- 7-Ala-angiotensin (1-7) inhibits the reaction [angiotensin I (1-7) inhibits the reaction [the compound results in increased expression of CYBB mRNA]] (PMID 29665408)
- 7-Ala-angiotensin (1-7) inhibits the reaction [angiotensin I (1-7) inhibits the reaction [the compound results in increased expression of CYBB protein]] (PMID 29665408)
- angiotensin I (1-7) inhibits the reaction [the compound results in increased expression of CYBB mRNA] (PMID 29665408)
- angiotensin I (1-7) inhibits the reaction [the compound results in increased expression of CYBB protein] (PMID 29665408)
- the compound inhibits the reaction [[lipopolysaccharide, E. coli O26-B6 co-treated with IFNG protein] results in increased expression of CYBB mRNA] (PMID 30686998)
- [Bilirubin co-treated with the compound] promotes the reaction [Cannabidiol results in increased expression of DDIT3 mRNA] (PMID 32033040)
- DDIT3 protein affects the reaction [the compound results in increased expression of GSTA1 mRNA] (PMID 19304788)
- DDIT3 protein affects the reaction [the compound results in increased expression of TRIB3 mRNA] (PMID 19304788)
- Metformin inhibits the reaction [the compound results in increased expression of DDIT3 mRNA] (PMID 32189544)
- the compound promotes the reaction [Cannabidiol results in increased expression of DDIT3 mRNA] (PMID 32033040)
- salubrinal inhibits the reaction [the compound results in increased expression of DDIT3 protein] (PMID 25428620)
- Minocycline inhibits the reaction [the compound results in decreased expression of DLG1 protein] (PMID 33402167)
- pexidartinib inhibits the reaction [the compound results in decreased expression of DLG1 protein] (PMID 33402167)
- the compound inhibits the reaction [Lipopolysaccharides results in decreased expression of DUSP1 protein] (PMID 29906494)
- salubrinal inhibits the reaction [the compound results in decreased phosphorylation of EIF2S1 protein] (PMID 25428620)
- EN1 protein results in decreased susceptibility to the compound (PMID 21892157)
- EN2 protein results in decreased susceptibility to the compound (PMID 21892157)
- [Pyruvic Acid co-treated with Uridine co-treated with Ethidium] inhibits the reaction [the compound inhibits the reaction [arsenite results in increased expression of ERO1A protein]] (PMID 37659621)
- the compound inhibits the reaction [arsenite results in increased expression of ERO1A protein] (PMID 37659621)
- Chlorogenic Acid inhibits the reaction [the compound results in decreased expression of FFAR1 mRNA] (PMID 36048341)
- Chlorogenic Acid inhibits the reaction [the compound results in decreased expression of FFAR2 mRNA] (PMID 36048341)
- Acetylcysteine inhibits the reaction [the compound results in increased expression of FTH1 mRNA] (PMID 18325346)
- the compound promotes the reaction [JUND protein binds to FTH1 enhancer] (PMID 18325346)
- the compound promotes the reaction [NFE2L2 protein binds to FTH1 enhancer] (PMID 18325346)
- [Chlorogenic Acid co-treated with the compound] results in increased secretion of GCG protein (PMID 36048341)
- GDNF protein affects the reaction [PITX3 protein results in decreased susceptibility to the compound] (PMID 18646205)
- Minocycline inhibits the reaction [the compound results in increased expression of GFAP protein] (PMID 33402167)
- [NFE2L2 protein affects the susceptibility to the compound] which affects the expression of GFAP mRNA (PMID 36400285)
- pexidartinib inhibits the reaction [the compound results in increased expression of GFAP protein] (PMID 33402167)
- exoenzyme C3, Clostridium botulinum inhibits the reaction [the compound results in increased expression of GJA1 protein] (PMID 30769001)

Compound: Rotenone (MeSH D012402)
